DBIL5P (Homo sapiens): relations recorded in Comparative Toxicogenomics Database

DBIL5P is affected by 8-Br-cAMP [PMID 22079614]; aristolochic acid A [PMID 33212167]; valproic acid [PMID 29154799].